Alox12b (Arachidonate 12-lipoxygenase, 12R-type, O70582), Mus musculus

Lipid metabolism enzyme curated in SwissLipids (SLP:000000942). Curated reactions: 2.

- 1-O-methyl-(5Z,8Z,11Z,14Z)-eicosatetraenoate + O2 => 1-O-methyl-8-hydroperoxy-(5Z,9E,11Z,14Z)-eicosatetraenoate [RHEA:43481]
- 1-O-methyl-(9Z,12Z)-octadecadienoate + O2 => 1-O-methyl-(13S)-hydroperoxy-(9Z,11E)-octadecadienoate [RHEA:41757]